Glucose-1-P (cpd27166) in ModelSEED biochemistry

formula C6H11O9P, charge -2, mass 260.0; SMILES O=P([O-])([O-])OC1O[C@H](CO)C(O)[C@H](O)C1O; InChIKey HXXFSFRBOHSIMQ-WEZQSMRSSA-L

MetaCyc Glucose-1-P

Formed in:
- Phosphate + GDP-glucose <=> GDP + H+ + Glucose-1-P (rxn21122)
- PPi + UDP-GLUCOSE <=> UTP + H+ + Glucose-1-P (rxn21892)